# NUAK2
Organism: Homo sapiens
Modification: phosphorylation
Protein name: NUAK family SNF1-like kinase 2

Substrates and sites (the sources may list a subunit or partner of the modifying enzyme):
LATS1: Ser464 [HPRD, PhosphoSite, REACH, RLIMS-P, SIGNOR, Sparser, dbPTM, phosphoELM; PMID 19927127, 18669648, 18691976, 19369195, 19413330, 19690332]